# Cytochrome b (gene CYTB, UniProt C5IXE3, BMDBP01465)

Organism: Bos taurus
Type: enzyme
General function: Energy production and conversion
Specific function: Component of the ubiquinol-cytochrome c reductase complex (complex III or cytochrome b-c1 complex) that is part of the mitochondrial respiratory chain. The b-c1 complex mediates electron transfer from ubiquinol to cytochrome c. Contributes to the generation of a proton gradient across the mitochondrial membrane that is then used for ATP synthesis.

## Associated metabolites
Iron; Heme